Pam2CSK4 lipopeptide
Mus musculus, Comparative Toxicogenomics Database, MeSH C560312

Pam2CSK4 lipopeptide results in increased expression of protein:
- Tnf (PMID 30523158)

Interactions in context:
- LRCH4 protein promotes the reaction [Pam2CSK4 lipopeptide results in increased expression of TNF protein] (PMID 30523158)
